MNXR123052: RXN-9884.c

Reaction: 2 H(+) (MNXM1) + (2Z,4Z)-2,3-dichloromuconate (MNXM9753) = O2 (MNXM735438) + 4,5-dichlorobenzene-1,2-diol (MNXM741814)
Mass and charge balanced.
Compounds:
- H(+) (MNXM1; mnx:PROTON), H, charge 1, SMILES [H+]
- (2Z,4Z)-2,3-dichloromuconate (MNXM9753; chebi:91011), C6H2Cl2O4, charge -2, SMILES O=C([O-])/C=C\C(Cl)=C(\Cl)C(=O)[O-]
- O2 (MNXM735438; chebi:15379), O2, charge 0, SMILES O=O
- 4,5-dichlorobenzene-1,2-diol (MNXM741814; metacycM:CPD-10626), C6H4Cl2O2, charge 0, SMILES OC1=CC(Cl)=C(Cl)C=C1O
EC numbers: 1.13.11.M6

The same reaction in each source database:
- MetaCyc RXN-9884: 4,5-dichlorobenzene-1,2-diol + dioxygen => 2 H+ + 2,3-dichloro-cis,cis-muconate
- ModelSEED rxn25910 (RXN-9884.c): O2 + 3,4-dichlorocatechol = 2 H+ + 2,3-dichloro-cis,cis-muconate
